CDH1-CKS1B complex

Organism: Homo sapiens

Subunits:
Cadherin-1 (CDH1, UniProt P12830). E-Cad/CTF2 promotes non-amyloidogenic degradation of Abeta precursors. Has a strong inhibitory effect on APP C99 and C83 production
Cyclin-dependent kinases regulatory subunit 1 (CKS1B, UniProt P61024). Binds to the catalytic subunit of the cyclin dependent kinases and is essential for their biological function.